Pathway figure: Schematic mechanism
Paper: Dexmedetomidine Attenuates Ischemia/Reperfusion-Induced Myocardial Inflammation and Apoptosis Through Inhibiting Endoplasmic Reticulum Stress Signaling. Yu-fan Yang, et al. J Inflamm Res. 2021;14:1217-1233. PMC8020464, F10
Text mining of the figure suggests these Homo sapiens genes: HSPA5, EIF2AK3, ATF6, ERN1, DDIT3, CASP1, CASP2, CASP4, CASP5, CASP6, CASP8, CASP9, CASP10, CASP12, CASP14, CASP3, CASP7, IL18, IL6

Caption: Schematic mechanism. The process of myocardial ischemia/reperfusion activates endoplasmic reticulum stress signaling pathway, as reflected by upregulation of GRP78, phosphorylation of PERK and IRE1, and promotion of ATF6. Subsequently, the downstream factor CHOP is activated, leading to increased expression of cleaved caspase 3, IL-1β, and IL-6 in the myocardium. Enhanced myocardial inflammation and apoptosis finally leads to myocardial ischemia/reperfusion injury. Dexmedetomidine pretreatment attenuates myocardial ischemia/reperfusion injury via reducing myocardial inflammation and apoptosis through inhibiting the activation of ERS signaling pathway.
